Molecular and cellular basis of left–right asymmetry in vertebrates
Molecular and cellular basis of left–right asymmetry in vertebrates. Hiroshi HAMADA. Proc Jpn Acad Ser B Phys Biol Sci. 2020 Jul 31;96(7):273-296. PMC7443379, F8

Control of Nodal signaling by various regulators in the developing vertebrate embryo. The Nodal signaling pathway in vertebrate embryos (Nodal → receptor → Smad2/3/4 → FoxH1 → target genes) is regulated in a spatiotemporal manner at multiple levels by various inhibitors including Lefty, Cerberus (Cerl2), Ectodermin (Ecto), Drap1, and miR-430 (left panel). Nodal and Lefty also participate in positive and negative regulatory loops (right panel).

Automatic matches of the figure's words to Homo sapiens gene names (unchecked): GDF1, NODAL, SMAD2, SMAD3, FOXH1, PITX2, DRAP1, LEFTY1, LEFTY2
Automatic matches of the figure's words to Mus musculus gene names (unchecked): Gdf1, Nodal, Smad2, Smad3, Foxh1, Pitx2, Drap1, Lefty2
